# Cytoplasmic FMR1-interacting protein 1 (gene CYFIP1, UniProt Q7L576, HMDBP08337, locus 15q11); also called Specifically Rac1-associated protein 1, Sra-1, p140sra-1

Organism: Homo sapiens
Location: Cytoplasm; perinuclear region; Cell junction; synapse; Cell projection; Cell projection; lamellipodium; synaptosome; ruffle
General function: Involved in actin filament binding
Specific function: Component of the CYFIP1-EIF4E-FMR1 complex which binds to the mRNA cap and mediates translational repression. In the CYFIP1-EIF4E-FMR1 complex this subunit is an adapter between EIF4E and FMR1. Promotes the translation repression activity of FMR1 in brain probably by mediating its association with EIF4E and mRNA. Involved in formation of membrane ruffles and lamellipodia protrusions and in axon outgrowth. Binds to F-actin but not to RNA. Regulator of epithelial morphogenesis. May act as an invasion suppressor in cancers
Domains: FragX_IP (PF05994)

## Associated metabolites
Guanosine triphosphate

## References
PMID 14702039, PMID 15489334, PMID 19608861, PMID 18669648, PMID 18083107, PMID 7584044, PMID 16260607, PMID 9417078, PMID 19524508